alpha-methyltyrosine methyl ester
Mus musculus, Comparative Toxicogenomics Database, MeSH C022260

Effects on cell and tissue processes:
- alpha-methyltyrosine methyl ester affects the reaction [[DUSP8 protein affects norepinephrine metabolic process] which affects the abundance of Norepinephrine], in Liver (PMID 32780722)
- alpha-methyltyrosine methyl ester affects the reaction [[[DUSP8 protein affects the susceptibility to Dietary Fats] which affects norepinephrine metabolic process] which affects the abundance of Norepinephrine], in Liver (PMID 32780722)
- alpha-methyltyrosine methyl ester affects the reaction [[[DUSP8 protein affects the susceptibility to Dietary Fats] which affects norepinephrine metabolic process] which affects the abundance of Norepinephrine], in Muscles (PMID 32780722)
- alpha-methyltyrosine methyl ester affects the reaction [[[DUSP8 protein affects the susceptibility to Dietary Fats] which affects norepinephrine metabolic process] which affects the abundance of Norepinephrine], in Pancreas (PMID 32780722)
